bZIP transcription factor complex, ATF5-CEBPA
Organism: Homo sapiens
Complex Portal accession: CPX-6586
Assembly: Heterodimer

Transcription factor complex which binds to a specific DNA consensus sequence to regulate transcription. The DNA recognition sequence depends on the composition of the bZIP dimer with the complex either binding to the preferred region of one of the partners or to a novel bZIP cognate site.

Properties: Dimerization is mediated by the basic leucine-zipper (bZIP) 60-80 amino acid domain, consisting of a highly conserved DNA binding basic region and a more diversified leucine zipper dimerization region. The latter domain adopts an alpha helical structure where leucine, or leucine-like, side chains line up on the same side of the helix and interact with the alpha helix of the leucine zipper of the other family member to enable dimer formation. DNA binding specificity appears to be linked to low-affinity binding sites which guide transcription factors to their cognate target sites.

Gene Ontology: RNA polymerase II transcription regulatory region sequence-specific DNA binding (GO:0000977); RNA polymerase II transcription regulator complex (GO:0090575); nucleus (GO:0005634); DNA-binding transcription factor activity, RNA polymerase II-specific (GO:0000981); regulation of transcription by RNA polymerase II (GO:0006357)

Components:
- CEBPA (CCAAT/enhancer-binding protein alpha, UniProt P49715), 1 copy
- ATF5 (Cyclic AMP-dependent transcription factor ATF-5, UniProt Q9Y2D1), 1 copy

Evidence: physical interaction evidence used in manual assertion (ECO:0000353); intact:EBI-26588755
References: PMID 28186491, PMID 23661758